# xylosyl alpha-1,3-xylosyltransferase
KEGG ortholog K23800
Symbol: XXYLT1
EC: 2.4.2.62

Reactions catalysed
  UDP-D-xylose + G03532 <=> UDP + G10913 (R12637)

Pathways
  Other types of O-glycan biosynthesis (map00514)

Functional classification
  KEGG Orthology (KO) > Brite Hierarchies > Protein families: metabolism > Glycosyltransferases
  Enzymes > 2. Transferases > 2.4  Glycosyltransferases > 2.4.2  Pentosyltransferases > 2.4.2.62  xylosyl alpha-1,3-xylosyltransferase
  Glycosyltransferases > Glycan extension > O-Glycan
  Glycosyltransferase reactions [br08203.html] > Xylosyltransferase reactions

Genes in model organisms
  Homo sapiens (human): XXYLT1
  Mus musculus (house mouse): Xxylt1
  Drosophila melanogaster (fruit fly): Xxylt
  Rattus norvegicus (rat): Xxylt1
  Danio rerio (zebrafish): xxylt1

Cross-references
  GO: 0035252
  CAZy: GT8

References
  Sethi MK et al. Molecular cloning of a xylosyltransferase that transfers the second xylose to O-glucosylated epidermal growth factor repeats of notch. J Biol Chem 287:2739-48 (2012) doi:10.1074/jbc.M111.302406
  Lee TV et al. Negative regulation of notch signaling by xylose. PLoS Genet 9:e1003547 (2013) doi:10.1371/journal.pgen.1003547
